Relations of Homo sapiens PTGDR in Comparative Toxicogenomics Database, through Pathway Commons
This database curates links between chemicals and genes. Its gene-to-gene pairs are inferred by rule, often only because both genes are linked to the same chemical, so the cited papers may not show a direct effect.

PTGDR has its state changed by ACE [PMID 9579725, 14738173, 27636113]; ADRB2 [PMID 9579725, 17369603, 27636113]; AKR1C3 [PMID 9579725, 20036328, 27636113]; ANXA1 [PMID 9579725, 21777521, 27636113]; CAT [PMID 9579725, 10899936, 27636113]; CGB3 [PMID 9579725, 18555068, 27636113]; CGB5 [PMID 9579725, 18555068, 27636113]; CGB8 [PMID 9579725, 18555068, 27636113]; DUSP1 [PMID 9579725, 21911040, 27636113]; EGF [PMID 9579725, 17805209, 27636113]; FGF20 [PMID 9579725, 12360478, 27636113]; GSTM2 [PMID 9579725, 10905636, 27636113]; GSTM3 [PMID 9579725, 10905636, 27636113]; HIF1A [PMID 9579725, 20042640, 27636113]; HMOX1 [PMID 9579725, 19428335, 22155307, 27636113]; HPGD [PMID 9579725, 19584167, 27636113]; IL10 [PMID 7582491, 9579725, 12548226, 27636113]; IL1A [PMID 8218930, 9579725, 15167967, 21513769, 27636113]; IL1B [PMID 1515551, 7582491, 9266823, 9579725, 11229466, 11854442 and 26 more]; NOS2 [PMID 9579725, 21147091, 27636113]; PDGFA [PMID 9579725, 19201774, 27636113]; PLD1 [PMID 9579725, 17640750, 27636113]; PLD2 [PMID 9579725, 17640750, 27636113]; PTGES [PMID 9579725, 17369862, 19428335, 20042640, 27636113]; PTGES2 [PMID 9579725, 27636113].
PTGDR has its state changed by PTGS1 [PMID 9579725, 10231640, 10718109, 14508638, 16894348, 17084486 and 2 more]; PTGS2 [PMID 7575673, 8621535, 8662662, 9266823, 9579725, 9705326 and 56 more]; SIRT1 [PMID 9579725, 20844277, 23257246, 27636113]; SOD2 [PMID 9579725, 14514642, 27636113]; TNF [PMID 1515551, 1993070, 9576062, 9579725, 12743569, 15489888 and 10 more]; VEGFA [PMID 9579725, 21681689, 27636113].
PTGDR is affected by 13,14-dihydro-15-ketoprostaglandin D2 [PMID 9579725]; 15-deoxy-delta(12,14)-prostaglandin J2 [PMID 9579725]; 7-[3-(3-cyclohexyl-3-hydroxypropyl)-2,5-dioxoimidazolidin-4-yl]heptanoic acid [PMID 9579725]; AMP-PNP [PMID 9579725]; BW A868C [PMID 9579725]; CGP 52608 [PMID 28238834]; Zinc deficiency [PMID 22171008]; adenosine 5'-[gamma-thio]triphosphate [PMID 9579725]; aflatoxin B1 [PMID 27153756]; benzo[a]pyrene [PMID 27901495]; bis(2-ethylhexyl) phthalate [PMID 31163220]; butanal [PMID 26079696]; guanosine 5'-[beta,gamma-imido]triphosphate [PMID 9579725]; guanosine 5'-[gamma-thio]triphosphate [PMID 9579725]; iloprost [PMID 9579725]; laropiprant; methylmercury chloride [PMID 28001369]; pentanal [PMID 26079696]; prostaglandin D2; prostaglandin E1 [PMID 9579725]; prostaglandin E2 [PMID 9579725]; prostaglandin F2alpha [PMID 9579725]; prostaglandin J2 [PMID 9579725]; trichostatin A [PMID 24935251]; valproic acid [PMID 29154799].
PTGDR is in a complex with RORA.